Ammonia + Carboxyphosphate <=> Carbamate + Orthophosphate
KEGG reaction R10949

Equation:
Ammonia + Carboxyphosphate <=> Carbamate + Orthophosphate

Compounds:
- Orthophosphate (C00009, H3PO4)
- Ammonia (C00014, NH3)
- Carbamate (C01563, CH3NO2)
- Carboxyphosphate (C20969, CH3O6P)

Enzymes:
- carbamoyl-phosphate synthase (glutamine-hydrolysing) (EC 6.3.5.5)

Orthologs:
- carbamoyl-phosphate synthase (K01954)
- carbamoyl-phosphate synthase large subunit (carB, CPA2, K01955): budding yeast CPA2; Arabidopsis CARB; E. coli carB
- carbamoyl-phosphate synthase small subunit (carA, CPA1, K01956): budding yeast CPA1; Arabidopsis CARA; E. coli carA
- carbamoyl-phosphate synthase / aspartate carbamoyltransferase / dihydroorotase (CAD, K11540): human CAD
- carbamoyl-phosphate synthase / aspartate carbamoyltransferase (URA2, K11541): budding yeast URA2

Comment:
- a part of multi-step reaction (see R00575, R00256+R10948+R10949+R01395)

Cross-references:
- RHEA: 46751
